Lipopolysaccharide biosynthesis in Geotalea uraniireducens (strain Rf4) (Geobacter uraniireducens)

Class: Bacterial outer membrane biogenesis

Member: 2-dehydro-3-deoxyphosphooctonate aldolase, gene kdsA (Gura_2978), UniProt A5G5T2, EC 2.5.1.55
  D-arabinose 5-phosphate + phosphoenolpyruvate + H2O = 3-deoxy-alpha-D-manno-2-octulosonate-8-phosphate + phosphate [RHEA:14053]
  Location: Cytoplasm
  Evidence for the pathway: by sequence model
Member: 3-deoxy-manno-octulosonate cytidylyltransferase, gene kdsB (Gura_2980), UniProt A5G5T4, EC 2.7.7.38
  3-deoxy-alpha-D-manno-oct-2-ulosonate + CTP = CMP-3-deoxy-beta-D-manno-octulosonate + diphosphate [RHEA:23448]
  Location: Cytoplasm
  Evidence for the pathway: by sequence model
